EC 2.7.1.21: thymidine kinase (BRENDA) (part 3 of 8)
Reaction: ATP + thymidine = ADP + dTMP
kcat in Homo sapiens: 265.5 s-1 for thymidine (pH 8.0, 37°C, recombinant mutant S13D) [Li 2004]; 282 s-1 for thymidine (pH 8.0, 37°C, recombinant wild-type enzyme) [Li 2004]; 0.32 s-1 for 3-[1(2)-closo-1,7-carboranylbutyltetrazol-5-yl]thymidine (in 25 mM Tris-HCl (pH 7.6), 5 mM MgCl2, 125 mM KCl, 10 mM dithiothreitol, and 0.5 mg/ml bovine serum albumin, at 37°C) [Agarwal 2013]; 0.34 s-1 for 3-[1(2)-propyltetrazol-5-yl]thymidine (in 25 mM Tris-HCl (pH 7.6), 5 mM MgCl2, 125 mM KCl, 10 mM dithiothreitol, and 0.5 mg/ml bovine serum albumin, at 37°C) [Agarwal 2013]; 0.35 s-1 for 3-[1(2)-closo-1,7-carboranylethyltetrazol-5-yl]thymidine (in 25 mM Tris-HCl (pH 7.6), 5 mM MgCl2, 125 mM KCl, 10 mM dithiothreitol, and 0.5 mg/ml bovine serum albumin, at 37°C) [Agarwal 2013]; 0.37 s-1 for 3-[1(2)-closo-1,7-carboranylpropyltetrazol-5-yl]thymidine (in 25 mM Tris-HCl (pH 7.6), 5 mM MgCl2, 125 mM KCl, 10 mM dithiothreitol, and 0.5 mg/ml bovine serum albumin, at 37°C) [Agarwal 2013]; 0.39 s-1 for 3-[1(2)-closo-1,7-carboranylpropyltetrazol-5-ylmethyl]thymidine (in 25 mM Tris-HCl (pH 7.6), 5 mM MgCl2, 125 mM KCl, 10 mM dithiothreitol, and 0.5 mg/ml bovine serum albumin, at 37°C) [Agarwal 2013]; 0.44 s-1 for 3-[1(2)-closo-1,7-carboranylethyltetrazol-5-ylmethyl]thymidine (in 25 mM Tris-HCl (pH 7.6), 5 mM MgCl2, 125 mM KCl, 10 mM dithiothreitol, and 0.5 mg/ml bovine serum albumin, at 37°C) [Agarwal 2013]; 0.45 s-1 for 3-[1(2)-propyltetrazol-5-ylmethyl]thymidine (in 25 mM Tris-HCl (pH 7.6), 5 mM MgCl2, 125 mM KCl, 10 mM dithiothreitol, and 0.5 mg/ml bovine serum albumin, at 37°C) [Agarwal 2013]; 0.46 s-1 for thymidine (in 25 mM Tris-HCl (pH 7.6), 5 mM MgCl2, 125 mM KCl, 10 mM dithiothreitol, and 0.5 mg/ml bovine serum albumin, at 37°C) [Agarwal 2013]; 0.47 s-1 for 3-[1(2)-closo-1,7-carboranylbutyltetrazol-5-ylmethyl]thymidine (in 25 mM Tris-HCl (pH 7.6), 5 mM MgCl2, 125 mM KCl, 10 mM dithiothreitol, and 0.5 mg/ml bovine serum albumin, at 37°C) [Agarwal 2013]; 0.24 s-1 for 3'-azido-3'-deoxythymidine (mutant enzyme M28I, in 50 mM Tris-HCl, pH 7.5, 10 mM dithiothreitol, 2.5 mM MgCl2, 0.5 mM CHAPS, 3 mM NaF, 0.5 mg/ml bovine serum albumin and 2.5 mM ATP, temperature not specified in the publication) [Skovgaard 2012]; 0.34 s-1 for 3'-azido-3'-deoxythymidine (mutant enzyme M28A, in 50 mM Tris-HCl, pH 7.5, 10 mM dithiothreitol, 2.5 mM MgCl2, 0.5 mM CHAPS, 3 mM NaF, 0.5 mg/ml bovine serum albumin and 2.5 mM ATP, temperature not specified in the publication) [Skovgaard 2012]; 1.3 s-1 for 3'-azido-3'-deoxythymidine (mutant enzyme T163S, in 50 mM Tris-HCl, pH 7.5, 10 mM dithiothreitol, 2.5 mM MgCl2, 0.5 mM CHAPS, 3 mM NaF, 0.5 mg/ml bovine serum albumin and 2.5 mM ATP, temperature not specified in the publication) [Skovgaard 2012]
kcat in Homo sapiens: 1.4 s-1 for 3'-azido-3'-deoxythymidine (mutant enzyme L124A, in 50 mM Tris-HCl, pH 7.5, 10 mM dithiothreitol, 2.5 mM MgCl2, 0.5 mM CHAPS, 3 mM NaF, 0.5 mg/ml bovine serum albumin and 2.5 mM ATP, temperature not specified in the publication) [Skovgaard 2012]; 1.4 s-1 for thymidine (mutant enzyme M28A, in 50 mM Tris-HCl, pH 7.5, 10 mM dithiothreitol, 2.5 mM MgCl2, 0.5 mM CHAPS, 3 mM NaF, 0.5 mg/ml bovine serum albumin and 2.5 mM ATP, temperature not specified in the publication) [Skovgaard 2012]; 1.5 s-1 for thymidine (mutant enzyme M28I, in 50 mM Tris-HCl, pH 7.5, 10 mM dithiothreitol, 2.5 mM MgCl2, 0.5 mM CHAPS, 3 mM NaF, 0.5 mg/ml bovine serum albumin and 2.5 mM ATP, temperature not specified in the publication) [Skovgaard 2012]; 1.8 s-1 for thymidine (mutant enzyme L124A, in 50 mM Tris-HCl, pH 7.5, 10 mM dithiothreitol, 2.5 mM MgCl2, 0.5 mM CHAPS, 3 mM NaF, 0.5 mg/ml bovine serum albumin and 2.5 mM ATP, temperature not specified in the publication) [Skovgaard 2012]; 2.7 s-1 for thymidine (mutant enzyme T163S, in 50 mM Tris-HCl, pH 7.5, 10 mM dithiothreitol, 2.5 mM MgCl2, 0.5 mM CHAPS, 3 mM NaF, 0.5 mg/ml bovine serum albumin and 2.5 mM ATP, temperature not specified in the publication) [Skovgaard 2012]; 3.5 s-1 for 3'-azido-3'-deoxythymidine (wild type enzyme, in 50 mM Tris-HCl, pH 7.5, 10 mM dithiothreitol, 2.5 mM MgCl2, 0.5 mM CHAPS, 3 mM NaF, 0.5 mg/ml bovine serum albumin and 2.5 mM ATP, temperature not specified in the publication) [Skovgaard 2012]; 9.5 s-1 for thymidine (wild type enzyme, in 50 mM Tris-HCl, pH 7.5, 10 mM dithiothreitol, 2.5 mM MgCl2, 0.5 mM CHAPS, 3 mM NaF, 0.5 mg/ml bovine serum albumin and 2.5 mM ATP, temperature not specified in the publication) [Skovgaard 2012]
kcat/KM in Homo sapiens: 0.0031 mM-1 s-1 for 3'-azido-3'-deoxythymidine (mutant enzyme T163S, in 50 mM Tris-HCl, pH 7.5, 10 mM dithiothreitol, 2.5 mM MgCl2, 0.5 mM CHAPS, 3 mM NaF, 0.5 mg/ml bovine serum albumin and 2.5 mM ATP, temperature not specified in the publication) [Skovgaard 2012]; 0.0067 mM-1 s-1 for 3'-azido-3'-deoxythymidine (wild type enzyme, in 50 mM Tris-HCl, pH 7.5, 10 mM dithiothreitol, 2.5 mM MgCl2, 0.5 mM CHAPS, 3 mM NaF, 0.5 mg/ml bovine serum albumin and 2.5 mM ATP, temperature not specified in the publication) [Skovgaard 2012]; 0.0068 mM-1 s-1 for thymidine (wild type enzyme, in 50 mM Tris-HCl, pH 7.5, 10 mM dithiothreitol, 2.5 mM MgCl2, 0.5 mM CHAPS, 3 mM NaF, 0.5 mg/ml bovine serum albumin and 2.5 mM ATP, temperature not specified in the publication) [Skovgaard 2012]; 0.44 mM-1 s-1 for 3'-azido-3'-deoxythymidine (mutant enzyme L124A, in 50 mM Tris-HCl, pH 7.5, 10 mM dithiothreitol, 2.5 mM MgCl2, 0.5 mM CHAPS, 3 mM NaF, 0.5 mg/ml bovine serum albumin and 2.5 mM ATP, temperature not specified in the publication) [Skovgaard 2012]; 0.46 mM-1 s-1 for thymidine (mutant enzyme T163S, in 50 mM Tris-HCl, pH 7.5, 10 mM dithiothreitol, 2.5 mM MgCl2, 0.5 mM CHAPS, 3 mM NaF, 0.5 mg/ml bovine serum albumin and 2.5 mM ATP, temperature not specified in the publication) [Skovgaard 2012]; 0.51 mM-1 s-1 for thymidine (mutant enzyme L124A, in 50 mM Tris-HCl, pH 7.5, 10 mM dithiothreitol, 2.5 mM MgCl2, 0.5 mM CHAPS, 3 mM NaF, 0.5 mg/ml bovine serum albumin and 2.5 mM ATP, temperature not specified in the publication) [Skovgaard 2012]; 0.94 mM-1 s-1 for 3'-azido-3'-deoxythymidine (mutant enzyme M28I, in 50 mM Tris-HCl, pH 7.5, 10 mM dithiothreitol, 2.5 mM MgCl2, 0.5 mM CHAPS, 3 mM NaF, 0.5 mg/ml bovine serum albumin and 2.5 mM ATP, temperature not specified in the publication) [Skovgaard 2012]; 1.7 mM-1 s-1 for 3'-azido-3'-deoxythymidine (mutant enzyme M28A, in 50 mM Tris-HCl, pH 7.5, 10 mM dithiothreitol, 2.5 mM MgCl2, 0.5 mM CHAPS, 3 mM NaF, 0.5 mg/ml bovine serum albumin and 2.5 mM ATP, temperature not specified in the publication) [Skovgaard 2012]; 4.2 mM-1 s-1 for thymidine (mutant enzyme M28I, in 50 mM Tris-HCl, pH 7.5, 10 mM dithiothreitol, 2.5 mM MgCl2, 0.5 mM CHAPS, 3 mM NaF, 0.5 mg/ml bovine serum albumin and 2.5 mM ATP, temperature not specified in the publication) [Skovgaard 2012]; 4.5 mM-1 s-1 for thymidine (mutant enzyme M28A, in 50 mM Tris-HCl, pH 7.5, 10 mM dithiothreitol, 2.5 mM MgCl2, 0.5 mM CHAPS, 3 mM NaF, 0.5 mg/ml bovine serum albumin and 2.5 mM ATP, temperature not specified in the publication) [Skovgaard 2012]
Specific activity in Homo sapiens: 325 µmol/min/mg [Sherley 1988]; 0.031 µmol/min/mg (liver enzyme) [Gan 1983]; 0.094 µmol/min/mg (placenta enzyme) [Gan 1983]; 0.124-0.183 µmol/min/mg [Lee 1976]; activities of recombinant wild-type and mutant enzymes in dimeric or tetrameric form, i.e. in absence or presence of ATP, overview [Frederiksen 2004]
Function in Homo sapiens: malfunction (depletion of thymidine kinase 1 decreases the efficiency of DNA repair during recovery from DNA damage and generates more cell death) [Chen 2010]; physiological function (thymidine kinase 1 C´contributes to the increase in dTTP pool during recovery from DNA damage and affects the efficiency of DNA repair during recovery for G2/M progression) [Chen 2010]; physiological function (thymidine kinase 2 plays an important role in providing precursors for the replication and maintenance of mitochondrial DNA, especially in nonproliferating cells) [Sun 2010b]; physiological function (the enzyme is involved in the salvage pathway of DNA synthesis and its activity is correlated with cell proliferation) [Okamura 2019]; physiological function (the enzyme plays a crucial role in DNA synthesis and cell proliferation) [Cabel 2020]
Expression in Homo sapiens: down-regulated (0.001 mM of the mitogenic extracellular kinase 1/2 inhibitor PD0325901 rapidly decreases thymidine kinase 1 protein levels and mRNA expression in SKMEL-28 human melanoma cells with maximum reduction at 48 h posttreatment) [Leyton 2008]; up-regulated (DNA damage causes up-regulation of thymidine kinase 1 in tumor cells) [Chen 2010]; down-regulated (trifluridine and 5-fluoro-2'-deoxyuridine lead to concentration dependent reduction of thymidine kinase 1 expression) [Sun 2020]; up-regulated (doxorubicin treatment leads to upregulation of thymidine kinase 1) [Sun 2020]; up-regulated (treatment with hydrogen peroxide results in induction of thymidine kinase 1, however, the thymidine kinase 1 activity does not correlate with thymidine kinase 1 protein levels, indicating that TK1 protein is inactive) [Sun 2020]; up-regulated (upregulated after araC and dFdC treatment) [Sun 2020]
Localisation in Homo sapiens: cytosol [Sherley 1988, Bone 1986, Kit 1985, Gan 1983, Ellims 1980, Kit 1973, Taylor 1972, Li 2004, Barroso 2003, Frederiksen 2004, Birringer 2005, Welin 2004, Zhu 2006]; cytoplasm [Cheng 1978, Kit 1985, Lee 1976]; mitochondrion [Cheng 1978, Bone 1986, Ellims 1980, Lee 1976, Kit 1973, Taylor 1972, Wang 2003, Barroso 2003, Van Poecke 2010, Sun 2010b, Van Poecke 2011]; mitochondrion (beta-thymidine kinase-2) [Balzarini 2009]
Source tissue in Homo sapiens: HeLa cell [Sherley 1988, Kit 1973]; blast cell [Cheng 1978, Bone 1986]; placenta [Gan 1983]; liver [Ellims 1981, Ellims 1980, Taylor 1972, Sun 2010b]; blast cell (2 forms) [Lee 1976]; fibroblast (embryonal) [Lee 1976]; fetus [Taylor 1972]; lymphocyte (healthy and leucemic cells) [Berenstein 2000]; expression in nonproliferating tissue [Barroso 2003]; lymphocyte [Frederiksen 2004]; blood serum [Votava 2007, Zhang 2015]; TK2 is constitutively expressed along the cell cycle and often is virtually the only thymidine kinase that is physiologically active in non-proliferating and resting cells [Perez-Perez 2008]; SK-MEL-28 cell [Leyton 2008]; H-1299 cell [Chen 2010]; HCT-116 cell [Chen 2010]; SW-480 cell [Chen 2010]; U2-OS cell [Chen 2010]; serum [Jagarlamudi 2015]; blood plasma [Cabel 2020]
Post-translational modification in Homo sapiens: phosphoprotein (phosphorylation at Ser13 has regulatory function) [Li 2004]
Variants in Homo sapiens: H121N (similar subunit structure to wild-type enzyme, decreased enzyme activity) [Wang 2003]; I212N (similar subunit structure to wild-type enzyme, less than 1% activity compared to wild-type) [Wang 2003]; V106M (results in tetrameric structure with high thymidine affinity) [Berenstein 2000]; S13D (site-directed mutagenesis, ATP-induced tetramerization is perturbed, mutant is less activated by ATP and shows reduced activity compared to the wild-type enzyme) [Li 2004]; V106A (site-directed mutagenesis, mutant is similar to the wild-type enzyme in size, conformation and polarity, unaltered activity and oligomerization pattern) [Frederiksen 2004]; V106G (site-directed mutagenesis, mutant differs in size, conformation and polarity from the wild-type enzyme, reduced activity, permanent tetrameric form irrespective of the presence of ATP) [Frederiksen 2004]; V106H (site-directed mutagenesis, mutant differs in size, conformation and polarity from the wild-type enzyme, reduced activity, permanent tetrameric form irrespective of the presence of ATP) [Frederiksen 2004]; V106I (site-directed mutagenesis, mutant is similar to the wild-type enzyme in size, conformation and polarity, unaltered activity and oligomerization pattern) [Frederiksen 2004]; V106K (site-directed mutagenesis, mutant differs in size, conformation and polarity from the wild-type enzyme, reduced activity, permanent tetrameric form irrespective of the presence of ATP) [Frederiksen 2004]; V106L (site-directed mutagenesis, mutant differs in size, conformation and polarity from the wild-type enzyme, reduced activity, permanent tetrameric form irrespective of the presence of ATP) [Frederiksen 2004]; V106M (site-directed mutagenesis, mutant differs in size, conformation and polarity from the wild-type enzyme, reduced activity, permanent tetrameric form irrespective of the presence of ATP) [Frederiksen 2004]; V106Q (site-directed mutagenesis, mutant differs in size, conformation and polarity from the wild-type enzyme, reduced activity, permanent tetrameric form irrespective of the presence of ATP) [Frederiksen 2004]; V106T (site-directed mutagenesis, mutant is similar to the wild-type enzyme in size, conformation and polarity, unaltered activity and oligomerization pattern) [Frederiksen 2004]; deletion of the 20 C-terminal amino acids decreases half-life at 20°C from 83 min for wild-type enzyme to 78 min, deletion of the 40 C-terninal amino acids increases half-life to 335 min, deletion of the 44 C-terminal amino acids increases half-life to 500 min [Zhu 2006]
Variants in Homo sapiens: I59H (the mutant shows imcreased Km compared to the wild type enzyme) [Balzarini 2009]; I59L (the mutant shows imcreased Km compared to the wild type enzyme) [Balzarini 2009]; I59V (the mutant shows imcreased Km compared to the wild type enzyme) [Balzarini 2009]; I59Y (the mutant shows decreased Km compared to the wild type enzyme) [Balzarini 2009]; L124A (the mutant shows reduced catalytic efficiency compared to the wild type enzyme) [Skovgaard 2012]; M28A (the mutant shows reduced catalytic efficiency compared to the wild type enzyme) [Skovgaard 2012]; M28I (the mutation has a negative impact on enzyme activity with thymidine as the substrate, affecting both the Km (250fold increase) and the kcat (6fold increase) values. The mutant has no activity with deoxycytidine) [Skovgaard 2012]; T163S (the mutation results in a kinase with a 140fold lower Km for 3-azido-3-deoxythymidine) [Skovgaard 2012]
Subunits in Homo sapiens: dimer (2 * 24000, cytosol, SDS-PAGE) [Sherley 1988]; dimer (2 * 44000, SDS-PAGE in presence of 2-mercaptoethanol) [Gan 1983]; dimer (2 * 48000, SDS-PAGE) [Ellims 1980]; dimer (2 * 25000, rLyTK1Val-106) [Berenstein 2000]; tetramer (4 * 25000, rLyTK1Met-106) [Berenstein 2000]; dimer (2 * 50000, the enzyme exists as a dimer and as a tetramer) [Li 2004]; binding of ATP induces enzyme tetramerization, which may lead to activation of the enzyme, the dimeric enzyme form is probably less active [Li 2004]; tetramer (4 * 50000, the enzyme exists as a dimer and as a tetramer) [Li 2004]; dimer (enzyme appears as dimer and tetramer) [Barroso 2003]; structure modeling [Barroso 2003]; tetramer (enzyme appears as dimer and tetramer) [Barroso 2003]; dimer (the most abundant enzyme form, less active than the tetramer) [Barroso 2005]; ligand-induced conformational changes in dimeric and tetrameric forms of the enzyme [Barroso 2005]; tetramer (less abundant form, more active than the dimer) [Barroso 2005]; x * 24000, about, SDS-PAGE [Frederiksen 2004]; oligomerization patterns of wild-type and mutant enzymes, binding of ATP induces reversible transition from a dimer with low catalytic activity to a tetramer with high catalytic activity, Val106 is involved [Frederiksen 2004]; dimer (the truncated, dimeric enzyme form is fully active) [Birringer 2005]; tetramer (subunit arrangement of the tetrameric enzyme, enzyme contains a zinc finger domain at residues 150-191) [Birringer 2005]; tetramer (each subunit contains an alpha/beta-domain, and a domain with a structural zinc ion) [Welin 2004]; homotetramer (4 * 25400, calculated from amino acid sequence) [Mutahir 2013]; x * 25000, SDS-PAGE [Jagarlamudi 2015]
Molecular weight in Homo sapiens: 24000 Da (2 * 24000, cytosol, SDS-PAGE) [Sherley 1988]; 84000-98000 Da (calculation from Stokes' radius and sedimentation coefficient) [Sherley 1988]; 70000-74000 Da (mitochondria, glycerol gradient centrifugation) [Cheng 1978, Kit 1973]; 84000-98000 Da (cytoplasm, glycerol density gradient centrifugation) [Cheng 1978, Kit 1973]; 24840 Da (calculated from amino acid sequence) [Kit 1985]; 44000 Da (2 * 44000, SDS-PAGE in presence of 2-mercaptoethanol) [Gan 1983]; 84000-98000 Da [Gan 1983]; 92000 Da (gel filtration, sucrose density gradient centrifugation) [Gan 1983]; 48000 Da (2 * 48000, SDS-PAGE) [Ellims 1980]; 49000 Da (gel filtration) [Ellims 1980]; 340000 Da (oligomeric form, gel filtration) [Ellims 1980]; 70000-74000 Da (gel filtration) [Lee 1976]; 84000-98000 Da (gel filtration) [Lee 1976]; 25000 Da (2 * 25000, rLyTK1Val-106) [Berenstein 2000]; 25000 Da (4 * 25000, rLyTK1Met-106) [Berenstein 2000]; 50000 Da (rLyTK1Val-106, gel filtration) [Berenstein 2000]; 100000 Da (rLyTK1Met-106, gel filtration) [Berenstein 2000]; 50000 Da (2 * 50000, the enzyme exists as a dimer and as a tetramer) [Li 2004]; 50000 Da (4 * 50000, the enzyme exists as a dimer and as a tetramer) [Li 2004]; 100000 Da (recombinant enzyme, gel filtration) [Li 2004]; oligomeric states have MWs of 152200 and 95900, as determined by gel filtration [Barroso 2003]; 48800 Da (recombinant enzyme, gel filtration) [Barroso 2003]; 24000 Da (x * 24000, about, SDS-PAGE) [Frederiksen 2004]; 50000 Da (approximately, dimeric enzyme form) [Frederiksen 2004]; 100000 Da (approximately, tetrameric enzyme form) [Frederiksen 2004]; 25400 Da (4 * 25400, calculated from amino acid sequence) [Mutahir 2013]; 58000 Da (gel filtration) [Mutahir 2013]; 25000 Da (x * 25000, SDS-PAGE) [Jagarlamudi 2015]
pH optimum in Homo sapiens: 7.4 [Gan 1983]; 7.4 (bimodal pH profile with a peak at pH 7.4 and a minor peak at pH 9.0) [Ellims 1980]; 9 (bimodal pH profile with a peak at pH 7.4 and a minor peak at pH 9.0) [Ellims 1980]; 7.4-7.8 (mitochondrial enzyme) [Lee 1976]; 7.6-7.8 (cytoplasmic enzyme) [Lee 1976]; 7-8.5 (adult liver) [Taylor 1972]; 7-7.2 (fetal liver) [Taylor 1972]; 8 (assay at) [Li 2004]; 7.5 (assay at) [Barroso 2003, Barroso 2005, Frederiksen 2004]
Temperature optimum in Homo sapiens: 37 °C (assay at) [Li 2004]; 37 °C [Barroso 2003]; 25 °C (assay at) [Barroso 2005]
Temperature range in Homo sapiens: 25-37 °C (highest activity within this temperature range at 37°C) [Barroso 2003]
pI in Homo sapiens: 9.1 (linear pH gradient between pH 7 and pH 11) [Gan 1983]; 5.1 (linear pH gradient) [Ellims 1980]
pH stability in Homo sapiens: 7-9 [Lee 1976]
Thermal stability in Homo sapiens: 40 °C (enzyme TK-A: half-life 8 h, enzyme TK-C: half-life 30 min) [Ellims 1980]; 25-40 °C (40 min stable) [Lee 1976]; 45 °C (5 min, fetal liver: 50% loss of activity, adult liver: 10% loss of activity) [Taylor 1972]; 15 °C (rLyTK1Met-106: 50% loss of activity within 41 min, rLyTK1Val-106: 50% loss of activity after 392 min) [Berenstein 2000]; 25 °C (50% loss of activity within 4 min, rLyTK1Met-106) [Berenstein 2000]; irreversible thermal denaturation following a two-state irrversible denaturation model, study with ligand-bound and free enzyme, respectively, overview [Barroso 2005]; 20 °C (deletion of the 20 C-terminal amino acids decreases half-life at 20°C from 83 min for wild-type enzyme to 78 min, deletion of the 40 C-terninal amino acids increases half-life to 335 min, deletion of the 44 C-terminal amino acids increases half-life to 500 min) [Zhu 2006]
Stability in Homo sapiens: digitonin stabilizes [Sherley 1988]; bovine serum albumin, 0.5 mg/ml stabilizes [Cheng 1978]; dithiothreitol essential for stability [Cheng 1978]; not stabilized by 10% glycerol, 5 mM 2-mercaptoethanol, 5 mM EDTA, 1 mg/ml bovine serum albumin [Ellims 1980]; stable in the presence of ATP, bovine serum albumin and CHAPS [Berenstein 2000]; binding of dNTP inhibitors and substrates, i.e. 2'-deoxycytidine, Mg-2'-deoxyCTP, 2'-deoxythymidine, and Mg-2'-deoxyTTP structurally stabilizes the enzyme, ligand-bound enzyme is less susceptible to aggregation, proteolysis by trypsin, and thermal denaturation [Barroso 2005]
Storage in Homo sapiens: -80°C, 2 weeks, no loss of activity in presence of digitonin [Sherley 1988]; -20°C, or 4°C, 24 h, more than 50% loss of activity [Ellims 1980]; -20°C, 50% glycerol, relatively stable [Taylor 1972]
Crystal structure in Homo sapiens: purified recombinant truncated enzyme comprising residues 15-194 of the wild-type enzyme without His-tag, hanging drop vapour diffusion method, 7 mg/ml protein in 5 mM Tris-HCl, pH 7.2, 10 mM NaCl, and 10 mM DTT, mixed at equal volumes with crystallization buffer containing 0.095 mM tri-sodium citrate, pH 5.5, 12% PEG 4000, 10% isopropanol, 23°C, equilibration against a reservoir of 0.5 ml crystallization buffer, 3 days, X-ray diffraction structure determination and analysis at 1.7 A resolution [Birringer 2005]; purified recombinant C-terminally truncated enzyme in complex with inhibitor dTTP, hanging drop vapour diffusion method, 7-13 mg/ml protein in solution with 5 mM dTTP mixed with an equal volume of crystallization solution containing 0.1 M Na-citrate, pH 5.6, 20% 2-propanol, and 14-16% PEG 4000, 15°C, X-ray diffraction structure determination and analysis at 2.4-3.5 A resolution [Welin 2004]; mutant enzyme T163S, hanging drop vapor diffusion method, using 0.1 M sodium citrate (pH 5.6), 20% (v/v) 2-propanol and 17% (w/v) polyethylene glycol 4000 [Skovgaard 2012]
Cloning in Homo sapiens: TK2 [Wang 2003]; overexpression of His-tagged wild-type and mutant enzymes in Escherichia coli strain B834(DE3), transient expression as Flag-tagged enzyme in LM-tk- cells [Li 2004]; DNA and amino acid sequence determination, expression in Escherichia coli as maltose binding fusion protein in inclusion bodies, coexpression of GroEL/ES molecular chaperone system improves enzyme solubility only marginally, but ethanol supplementation contributes to enzyme recovery due to activation of heat shock response [Barroso 2003]; DNA and amino acid sequence determination, expression in Escherichia coli as maltose binding fusion protein in inclusion bodies, coexpression of GroEL/ES molecular chaperone system and 3% v/v ethanol supplementation [Barroso 2005]; expression of wild-type and Val106 mutants in an enzyme-deficient Escherichia coli strain as GST-fusion proteins [Frederiksen 2004]; N-terminal thrombin-cleavable His6-tagged enzyme, missing 14 amino acids of the N-terminus and 40 amino acids of the C-terminus, in Escherichia coli [Birringer 2005]; expression of C-terminally truncated enzyme lacking 41 amino acid residues [Welin 2004]; expression in Escherichia coli [Perez-Perez 2005, Zhu 2006]; expressed in Escherichia coli Rosetta(DE3) cells as a fusion protein to glutathione transferase [Balzarini 2009]; expressed in Escherichia coli BL21(DE3)pLysS cells [Agarwal 2013]; expressed in Escherichia coli BL21 cells [Skovgaard 2012]; expressed in Escherichia coli BL21(DE3) cells [Mutahir 2013]; expressed in Escherichia coli [Sun 2010b]
Purification in Homo sapiens: rLyTK1Val-106 and rLyTK1Met-106 [Sherley 1988, Cheng 1978, Gan 1983, Ellims 1980, Lee 1976, Taylor 1972, Zhang 2001, Berenstein 2000, Wang 1999]; partial [Taylor 1972]; recombinant His-tagged wild-type and mutant enzymes from Escherichia coli strain B834(DE3) by nickel affinity chromatography [Li 2004]; recombinant enzyme as maltose binding fusion protein from Escherichia coli [Barroso 2003, Barroso 2005]; recombinant GST-tagged wild-type and mutant enzymes from Escherichia coli by GST affinity chromatography, cleaving of the tag [Frederiksen 2004]; glutathione-Sepharose column chromatography [Balzarini 2009]; GST affinity column chromatography [Skovgaard 2012]
Renaturation in Homo sapiens: coexpression of GroEL/ES molecular chaperone system improves recombinant enzyme solubility from inclusion bodies only marginally, but ethanol supplementation contributes to enzyme recovery due to activation of heat shock response [Barroso 2003]
Application in Homo sapiens: medicine (enzyme can be useful in gene therapy) [Welin 2004]; synthesis (enzyme can be useful in drug design) [Welin 2004]; medicine (the serum levels of thymidine kinase do not correlate with prognosis in a group of patients during the time of the initial diagnosis of acute leukemia. The entry levels of thymidine kinase are not suitable for stratification of child patients with acute leukemia into risk categories) [Votava 2007]; medicine (mean serum TK1 activities in sera from myelodysplastic syndrome, breast and prostate cancer patients are 11, 6.7 and 1.8 pmol/min/ml, differing significantly from blood donors (mean value 1.1 pmol/min/ml). Serum TK1 protein levels are also significantly higher in myelodysplastic syndrome, breast, prostate cancer patients compared to blood donors. The detected active TK1 is primarily a high molecular weight complex, similar to the forms found in sera from myelodysplastic syndrome patients and blood donors. High TK1 25 kDa protein levels are found in fractions lacking TK1 activity in sera from cases with breast and prostate cancer) [Jagarlamudi 2015]; medicine (serum TK1 activity displays a statistically significant decline from young (18-35 years) to middle-aged (36-60 years) and further on to elderly (60-86 years) healthy individuals. Age-related reference range is: <30 U/l for young, <25 U/l for middle-aged and <19 U/l for elderly. There is no difference in TK1 activity between the studied healthy men and women. In chronic lymphocytic leukemia patients, TK1 activity is the highest in the advanced Rai stages. TK1 is significantly elevated in CD38+/Zap70+ chronic lymphocytic leukemia patients, and shows significant correlation with white blood cell and absolute B-cell count) [Szantho 2014]; diagnostics (combined detection of the three tumor markers, serum alpha-L-fucosidase, alpha-fetoprotein and thymidine kinase 1 can play a complementary role in the diagnosis of hepatocellular carcinoma, and can significantly improve the sensitivity for the diagnosis of hepatocellular carcinoma) [Zhang 2015]; diagnostics (double immunostaining for thymidine kinase-1 (TK1)/CD31 can detect activated tumor vessels more accurately than staining for Ki67/CD31 and potentially could identify tumors that will respond to anti-angiogenic therapy) [Okamura 2019]; diagnostics (plasma thymidine kinase is a circulating prognostic marker in ER+//HER2- metastatic breast cancer patients treated with endocrine therapy and palbociclib) [Cabel 2020]
Application in Homo sapiens: diagnostics (serial evaluation of serum thymidine kinase activity is prognostic in women with newly diagnosed metastatic breast cancer) [Larsson 2020]
Names used in Homo sapiens: thymidine kinase [Li 2004]; TK1 [Li 2004, Frederiksen 2004, Birringer 2005, Welin 2004, Perez-Perez 2005, Zhu 2006, Leyton 2008, Lin 2010, Agarwal 2013, Skovgaard 2012, Mutahir 2013, Chen 2010, Jagarlamudi 2015, Okamura 2019, Cabel 2020, Sun 2020, Larsson 2020]; 2'-deoxythymidine kinase [Barroso 2003]; the enzyme belongs to the thymidine kinase 2, i.e. TK2, family of enzymes [Barroso 2003, Barroso 2005]; thymidine kinase 2 [Barroso 2003, Barroso 2005, Perez-Perez 2008, Van Poecke 2010, Sun 2010b, Van Poecke 2011]; TK2 [Barroso 2003, Barroso 2005, Perez-Perez 2008, Sun 2010b, Van Poecke 2011]; the enzyme belongs to the thymidine kinase 1, i.e. TK1, family of enzymes [Frederiksen 2004, Welin 2004]; thymidine kinase 1 [Frederiksen 2004, Welin 2004, Lin 2010, Agarwal 2013, Skovgaard 2012, Mutahir 2013, Chen 2010, Cabel 2020, Sun 2020, Larsson 2020]; type II thymidine kinase 1 [Birringer 2005]; Mt-TK [Perez-Perez 2005]; thymidine kinase 2, mitochondrial [Perez-Perez 2005]; TK-2 [Perez-Perez 2005, Balzarini 2009, Van Poecke 2010]; thymidine kinase I [Leyton 2008]; beta-thymidine kinase-1 [Balzarini 2009]; beta-thymidine kinase-2 [Balzarini 2009]; dThd kinase-1 [Balzarini 2009]; dThd kinase-2 [Balzarini 2009]; thymidine kinase-1 [Balzarini 2009, Okamura 2019]; thymidine kinase-2 [Balzarini 2009]; TK-1 [Balzarini 2009]; mitochondrial thymidine kinase [Van Poecke 2011]

References:
[Sherley 1988] Sherley, J.L.; Kelly, T.J. Human cytosolic thymidine kinase. Purification and physical characterization of the enzyme from HeLa cells (1988), J. Biol. Chem., 263, 375-382.
[Cheng 1978] Cheng, Y.C. Thymidine kinase from blast cells of myelocytic leukemia (1978), Methods Enzymol., 51, 365-371.
[Bone 1986] Bone, R.; Cheng, Y.C.; Wolfenden, R. Inhibition of thymidine kinase by P1-(adenosine-5)-P5-(thymidine-5)-pentaphosphate (1986), J. Biol. Chem., 261, 5731-5735.
[Kit 1985] Kit, S. Thymidine kinase (1985), Microbiol. Sci., 2, 369-375.
[Gan 1983] Gan, T.E.; Brumley, J.L.; van der Weyden, M.B. Human thymidine kinase. Purification and properties of the cytosolic enzyme of placenta (1983), J. Biol. Chem., 258, 7000-7004.
[Ellims 1981] Ellims, P.H.; van der Weyden, M.B. Kinetic mechanism and inhibition of human liver thymidine kinase (1981), Biochim. Biophys. Acta, 660, 238-242.
[Ellims 1980] Ellims, P.H.; van der Weyden, M.B. Human liver thymidine kinase. Purification and some properties of the enzyme (1980), J. Biol. Chem., 255, 11290-11295.
[Lee 1976] Lee, L.S.; Cheng, Y.C. Human deoxythymidine kinase. I. Purification and general properties of the cytoplasmic and mitochondrial isozymes derived from blast cells of acute myelocytic leukemia (1976), J. Biol. Chem., 251, 2600-2604.
[Kit 1973] Kit, S.; Leung, W.C.; Trkula, D. Properties of mitochondrial thymidine kinases of parental and enzyme-deficient HeLa cells (1973), Arch. Biochem. Biophys., 158, 503-513.
[Taylor 1972] Taylor, A.T.; Stafford, M.A.; Jones, O.W. Properties of thymidine kinase partially purified from human fetal and adult tissue (1972), J. Biol. Chem., 247, 1930-1935.
[Wang 2003] Wang, L.; Saada, A.; Eriksson, S. Kinetic properties of mutant human thymidine kinase 2 suggest a mechanism for mitochondrial DNA depletion myopathy (2003), J. Biol. Chem., 278, 6963-6968.
[Zhang 2001] Zhang, F.; Shao, X.; Li, H.; Robison, J.G.; Murray, B.K.; O'Neill, K.L. A monoclonal antibody specific for human thymidine kinase 1 (2001), Hybridoma, 20, 25-34.
[Berenstein 2000] Berenstein, D.; Christensen, J.F.; Kristensen, T.; Hofbauer, R.; Munch-Petersen, B. Valine, not methionine, is amino acid 106 in human cytosolic thymidine kinase (TK1). Impact on oligomerization, stability, and kinetic properties (2000), J. Biol. Chem., 275, 32187-32192.
[Wang 1999] Wang, L.; Munch-Petersen, B.; Herrstrom Sjoberg, A.; Hellman, U.; Bergman, T.; Jornvall, H.; Eriksson, S. Human thymidine kinase 2: molecular cloning and characterisation of the enzyme activity with antiviral and cytostatic nucleoside substrates (1999), FEBS Lett., 443, 170-174.
[Li 2004] Li, C.L.; Lu, C.Y.; Ke, P.Y.; Chang, Z.F. Perturbation of ATP-induced tetramerization of human cytosolic thymidine kinase by substitution of serine-13 with aspartic acid at the mitotic phosphorylation site (2004), Biochem. Biophys. Res. Commun., 313, 587-593.
[Barroso 2003] Barroso, J.F.; Elholm, M.; Flatmark, T. Tight binding of deoxyribonucleotide triphosphates to human thymidine kinase 2 expressed in Escherichia coli. Purification and partial characterization of its dimeric and tetrameric forms (2003), Biochemistry, 42, 15158-15169.
[Barroso 2005] Barroso, J.F.; Carvalho, R.N.; Flatmark, T. Kinetic analysis and ligand-induced conformational changes in dimeric and tetrameric forms of human thymidine kinase 2 (2005), Biochemistry, 44, 4886-4896.
[Frederiksen 2004] Frederiksen, H.; Berenstein, D.; Munch-Petersen, B. Effect of valine 106 on structure-function relation of cytosolic human thymidine kinase. Kinetic properties and oligomerization pattern of nine substitution mutants of V106 (2004), Eur. J. Biochem., 271, 2248-2256.
[Birringer 2005] Birringer, M.S.; Claus, M.T.; Folkers, G.; Kloer, D.P.; Schulz, G.E.; Scapozza, L. Structure of a type II thymidine kinase with bound dTTP (2005), FEBS Lett., 579, 1376-1382.
[Welin 2004] Welin, M.; Kosinska, U.; Mikkelsen, N.E.; Carnrot, C.; Zhu, C.; Wang, L.; Eriksson, S.; Munch-Petersen, B.; Eklund, H. Structures of thymidine kinase 1 of human and mycoplasmic origin (2004), Proc. Natl. Acad. Sci. USA, 101, 17970-17975.
[Votava 2007] Votava, T.; Topolcan, O.; Holubec, L.; Cerna, Z.; Sasek, L.; Finek, J.; Kormunda, S. Changes of serum thymidine kinase in children with acute leukemia (2007), Anticancer Res., 27, 1925-1928.
[Perez-Perez 2005] Perez-Perez, M.J.; Hernandez, A.I.; Priego, E.M.; Rodriguez-Barrios, F.; Gago, F.; Camarasa, M.J.; Balzarini, J. Mitochondrial thymidine kinase inhibitors (2005), Curr. Top. Med. Chem., 5, 1205-1219.
[Zhu 2006] Zhu, C.; Harlow, L.S.; Berenstein, D.; Munch-Petersen, S.; Munch-Petersen, B. Effect of C-terminal of human cytosolic thymidine kinase (TK1) on in vitro stability and enzymatic properties (2006), Nucleosides Nucleotides Nucleic Acids, 25, 1185-1188.
[Perez-Perez 2008] Perez-Perez, M.J.; Priego, E.M.; Hernandez, A.I.; Familiar, O.; Camarasa, M.J.; Negri, A.; Gago, F.; Balzarini, J. Structure, physiological role, and specific inhibitors of human thymidine kinase 2 (TK2): present and future (2008), Med. Res. Rev., 28, 797-820.
[Leyton 2008] Leyton, J.; Smith, G.; Lees, M.; Perumal, M.; Nguyen, Q.D.; Aigbirhio, F.I.; Golovko, O.; He, Q.; Workman, P.; Aboagye, E.O. Noninvasive imaging of cell proliferation following mitogenic extracellular kinase inhibition by PD0325901 (2008), Mol. Cancer Ther., 7, 3112-3121.
[Balzarini 2009] Balzarini, J.; Van Daele, I.; Negri, A.; Solaroli, N.; Karlsson, A.; Liekens, S.; Gago, F.; Van Calenbergh, S. Human mitochondrial thymidine kinase is selectively inhibited by 3-thiourea derivatives of beta-thymidine: identification of residues crucial for both inhibition and catalytic activity (2009), Mol. Pharmacol., 75, 1127-1136.
[Lin 2010] Lin, J.; Roy, V.; Wang, L.; You, L.; Agrofoglio, L.A.; Deville-Bonne, D.; McBrayer, T.R.; Coats, S.J.; Schinazi, R.F.; Eriksson, S. 3-(1,2,3-Triazol-1-yl)-3-deoxythymidine analogs as substrates for human and Ureaplasma parvum thymidine kinase for structure-activity investigations (2010), Bioorg. Med. Chem., 18, 3261-3269.
[Agarwal 2013] Agarwal, H.K.; McElroy, C.A.; Sjuvarsson, E.; Eriksson, S.; Darby, M.V.; Tjarks, W. Synthesis of N3-substituted carboranyl thymidine bioconjugates and their evaluation as substrates of recombinant human thymidine kinase 1 (2013), Eur. J. Med. Chem., 60, 456-468.
[Skovgaard 2012] Skovgaard, T.; Uhlin, U.; Munch-Petersen, B. Comparative active-site mutation study of human and Caenorhabditis elegans thymidine kinase 1 (2012), FEBS J., 279, 1777-1787.
[Mutahir 2013] Mutahir, Z.; Clausen, A.R.; Andersson, K.M.; Wisen, S.M.; Munch-Petersen, B.; Piskur, J. Thymidine kinase 1 regulatory fine-tuning through tetramer formation (2013), FEBS J., 280, 1531-1541.
[Chen 2010] Chen, Y.L.; Eriksson, S.; Chang, Z.F. Regulation and functional contribution of thymidine kinase 1 in repair of DNA damage (2010), J. Biol. Chem., 285, 27327-27335.
[Van Poecke 2010] Van Poecke, S.; Negri, A.; Gago, F.; Van Daele, I.; Solaroli, N.; Karlsson, A.; Balzarini, J.; Van Calenbergh, S. 3-[4-Aryl-(1,2,3-triazol-1-yl)]-3-deoxythymidine analogues as potent and selective inhibitors of human mitochondrial thymidine kinase (2010), J. Med. Chem., 53, 2902-2912.
[Sun 2010b] Sun, R.; Eriksson, S.; Wang, L. Identification and characterization of mitochondrial factors modulating thymidine kinase 2 activity (2010), Nucleosides Nucleotides Nucleic Acids, 29, 382-385.
[Van Poecke 2011] Van Poecke, S.; Negri, A.; Janssens, J.; Solaroli, N.; Karlsson, A.; Gago, F.; Balzarini, J.; Van Calenbergh, S. Synthesis, modeling and evaluation of 3-(1-aryl-1H-tetrazol-5-ylamino)-substituted 3-deoxythymidine derivatives as potent and selective human mitochondrial thymidine kinase inhibitors (2011), Org. Biomol. Chem., 9, 892-901.
[Jagarlamudi 2015] Jagarlamudi, K.; Hansson, L.; Eriksson, S. Breast and prostate cancer patients differ significantly in their serum Thymidine kinase 1 (TK1) specific activities compared with those hematological malignancies and blood donors: Implications of using serum TK1 as a biomarker (2015), BMC Cancer, 15, 66.
[Szantho 2014] Szantho, E.; Bhattoa, H.P.; Csoban, M.; Antal-Szalmas, P.; Ujfalusi, A.; Kappelmayer, J.; Hevessy, Z. Serum thymidine kinase activity: analytical performance, age-related reference ranges and validation in chronic lymphocytic leukemia (2014), PLoS ONE, 9, e91647.
[Zhang 2015] Zhang, S.Y.; Lin, B.D.; Li, B.R. Evaluation of the diagnostic value of alpha-L-fucosidase, alpha-fetoprotein and thymidine kinase 1 with ROC and logistic regression for hepatocellular carcinoma (2015), FEBS open bio, 5, 240-244 .
[Okamura 2019] Okamura, S.; Osaki, T.; Nishimura, K.; Ohsaki, H.; Shintani, M.; Matsuoka, H.; Maeda, K.; Shiogama, K.; Itoh, T.; Kamoshida, S. Thymidine kinase-1/CD31 double immunostaining for identifying activated tumor vessels (2019), Biotech. Histochem., 94, 60-64 .
[Cabel 2020] Cabel, L.; Rosenblum, D.; Lerebours, F.; Brain, E.; Loirat, D.; Bergqvist, M.; Cottu, P.; Donnadieu, A.; Bethune, A.; Kiavue, N.; Rodrigues, M.; Pierga, J.; Tanguy, M.; Bidard, F. Plasma thymidine kinase 1 activity and outcome of ER+ HER2- metastatic breast cancer patients treated with palbociclib and endocrine therapy (2020), Breast Cancer Res., 22, 98 .
[Sun 2020] Sun, R.; Eriksson, S.; Wang, L. The expression and activity of thymidine kinase 1 and deoxycytidine kinase are modulated by hydrogen peroxide and nucleoside analogs (2020), Nucleosides Nucleotides Nucleic Acids, 39, 1347-1358 .
[Larsson 2020] Larsson, A.M.; Bendahl, P.O.; Aaltonen, K.; Jansson, S.; Forsare, C.; Bergqvist, M.; Jorgensen, C.L.T.; Ryden, L. Serial evaluation of serum thymidine kinase activity is prognostic in women with newly diagnosed metastatic breast cancer (2020), Sci. Rep., 10, 4484 .